# References for The ArpQ Holin (ArpQ Holin) Family (TC 1.E.15)

del Mar Lleò, M., R. Fontana and M. Solioz (1995). Identification of a gene (arpU) controlling muramidase-2 export in Enterococcus hirae. J. Bacteriol. 177: 2074-2079.